# Galactose transporter (GAL2, YLR081W, UniProt P13181); also called Galactose permease

Organism: Saccharomyces cerevisiae S288C
Location: Membrane; Multi-pass membrane protein
General function: Involved in transmembrane transporter activity
Specific function: GAL2 is a facilitated diffusion transporter required for both the high-affinity galactokinase-dependent and low-affinity galactokinase-independent galactose transport processes

## Metabolites
D-Galactose; D-Glucose; hydron

## Gene Ontology
Component: intrinsic to membrane; integral to membrane; cell part; membrane; membrane part
Function: transporter activity; transmembrane transporter activity; substrate-specific transmembrane transporter activity
Process: transmembrane transport; establishment of localization; transport

## References
PMID 2666404, PMID 2697639, PMID 9169871, PMID 16847258